Quercetin degradation in Escherichia coli (strain K12)

Class: Flavonoid metabolism

Member: Quercetin 2,3-dioxygenase, gene yhhW (b3439), UniProt P46852, EC 1.13.11.24
  quercetin + O2 = 2-(3,4-dihydroxybenzoyloxy)-4,6-dihydroxybenzoate + CO [RHEA:15381] PMID:15951572
  Cofactors: Zn(2+), Co(2+), Fe(2+)
  Regulation: Inhibited by kojic acid, sodium diethyldithiocarbamate and 1,10-phenanthroline monohydrochloride.
